epoxomicin
Mus musculus, Comparative Toxicogenomics Database, MeSH C078846

Epoxomicin results in increased expression of protein:
- Nfe2l2 (PMID 22558124)
- Optn (PMID 21059646)

Epoxomicin affects the localization of protein:
- Ahr (PMID 17445780)

Epoxomicin results in increased expression of protein alternative form:
- Nfe2l1 (PMID 32980394)

Interactions in context:
- epoxomicin inhibits the reaction [Tetrachlorodibenzodioxin results in increased degradation of AHR protein] (PMID 17445780)
- epoxomicin inhibits the reaction [troxerutin inhibits the reaction [2,2',4,4'-tetrabromodiphenyl ether results in increased phosphorylation of ATF4 protein]] (PMID 25639565)
- epoxomicin inhibits the reaction [troxerutin inhibits the reaction [2,2',4,4'-tetrabromodiphenyl ether results in increased expression of BAX protein]] (PMID 25639565)
- epoxomicin inhibits the reaction [troxerutin inhibits the reaction [2,2',4,4'-tetrabromodiphenyl ether results in decreased expression of BCL2 protein]] (PMID 25639565)
- epoxomicin inhibits the reaction [troxerutin inhibits the reaction [2,2',4,4'-tetrabromodiphenyl ether results in increased cleavage of and results in increased activity of CASP3 protein]] (PMID 25639565)
- epoxomicin inhibits the reaction [troxerutin inhibits the reaction [2,2',4,4'-tetrabromodiphenyl ether results in increased phosphorylation of EIF2AK3 protein]] (PMID 25639565)
- epoxomicin inhibits the reaction [troxerutin inhibits the reaction [2,2',4,4'-tetrabromodiphenyl ether results in increased phosphorylation of EIF2S1 protein]] (PMID 25639565)
- epoxomicin inhibits the reaction [troxerutin inhibits the reaction [2,2',4,4'-tetrabromodiphenyl ether results in increased phosphorylation of ERN1 protein]] (PMID 25639565)
- NFE2L1 alternative form affects the reaction [epoxomicin results in increased expression of NFE2L1 protein alternative form] (PMID 32980394, 32980394)
- epoxomicin inhibits the reaction [Potassium results in increased secretion of PDYN protein alternative form] (PMID 17670969)
- epoxomicin results in decreased expression of and results in decreased secretion of PDYN protein alternative form (PMID 17670969)
- epoxomicin inhibits the reaction [Resveratrol results in decreased expression of PPARG protein] (PMID 18555852)
- epoxomicin inhibits the reaction [Rosiglitazone results in decreased expression of PPARG protein] (PMID 18555852)

Effects on cell and tissue processes:
- epoxomicin inhibits the reaction [[PNPLA2 gene mutant form results in increased response to hydrostatic pressure] which results in increased activation of protein kinase B activity], in Heart (PMID 35218467)
- epoxomicin inhibits the reaction [troxerutin inhibits the reaction [2,2',4,4'-tetrabromodiphenyl ether results in increased apoptotic process]], in Liver (PMID 25639565)
- epoxomicin inhibits the reaction [[PNPLA2 gene mutant form results in increased response to hydrostatic pressure] which results in increased positive regulation of apoptotic process], in Myocytes, Cardiac (PMID 35218467)
- epoxomicin inhibits the reaction [[PNPLA2 gene mutant form results in increased response to hydrostatic pressure] which results in increased positive regulation of proteasomal protein catabolic process], in Heart (PMID 35218467)
- epoxomicin results in decreased proteasomal protein catabolic process, in Heart Ventricles (PMID 25566086)
- epoxomicin inhibits the reaction [[PNPLA2 gene mutant form results in increased response to hydrostatic pressure] which results in decreased expression of PTEN protein], in Heart (PMID 35218467)
- epoxomicin inhibits the reaction [[PNPLA2 gene mutant form results in increased response to hydrostatic pressure] which results in decreased lipidation of MAP1LC3B protein], in Heart (PMID 35218467)
- epoxomicin inhibits the reaction [[PNPLA2 gene mutant form results in increased response to hydrostatic pressure] which results in increased abundance of Superoxides], in Heart (PMID 35218467)
